# Doripenem
KEGG drug group DG00593

Class:
* Antibacterial
* DG01710  beta-Lactam antibiotic
* DG01713  Penicillin skeleton group
* DG01458  Carbapenem

Members:
* D03895  Doripenem (USAN/INN)
* D01836  Doripenem hydrate (JP18)  <JP>

Comment:
* ATC code: J01DH04
